Glycopyrrolate and formoterol
KEGG drug D11036
Also called: Bevespi (TN)

[Properties]
Component: Glycopyrrolate, (Formoterol fumarate | Formoterol fumarate hydrate | Formoterol)

[Efficacy]
Bronchodilator

[Diseases]
Chronic obstructive pulmonary disease

[Classification]
Anatomical Therapeutic Chemical (ATC) classification > R RESPIRATORY SYSTEM > R03 DRUGS FOR OBSTRUCTIVE AIRWAY DISEASES > R03A ADRENERGICS, INHALANTS > R03AL Adrenergics in combination with anticholinergics incl. triple combinations with corticosteroids > R03AL07 Formoterol and glycopyrronium bromide
USP drug classification > Respiratory Tract/Pulmonary Agents > Bronchodilator Combinations > Formoterol Fumarate/ Glycopyrrolate
Therapeutic category of drugs in Japan > 2  Agents affecting individual organs > 22  Respiratory organ agents > 225  Bronchodilators > 2259  Others
New drug approvals in Europe [br08329.html] > European public assessment reports (EPAR) authorised medicine

[Comment]
Therapeutic category: 2259
ATC code: R03AL07
Product: D11036<JP/US>

[Cross-references]
PubChem: 350078355
